INSR
Rattus norvegicus, iPTMnet

Note: the organism is that of the substrates

Substrates (phosphorylation sites) (2):
- Ceacam1 (CEA cell adhesion molecule 1): Y488 (UniProt); Y513 (UniProt); PMID 15467833, 16054098
- Irs1 (insulin receptor substrate 1): Y1172 (UniProt); Y1222 (UniProt); Y460 (UniProt); Y608 (UniProt); Y628 (UniProt); Y895 (UniProt); Y939 (UniProt); Y987 (UniProt); PMID 7504175
